Ortholog: phycoerythrocyanin alpha-cysteine-84 phycoviolobilin lyase/isomerase subunit PecE
KEGG ortholog K02631
Symbol: pecE
EC: 4.4.1.31

Pathways
* Photosynthesis - antenna proteins (map00196)
* Metabolic pathways (map01100)

Functional classification
* KEGG Orthology (KO) > Brite Hierarchies > Protein families: metabolism > Photosynthesis proteins
* Enzymes > 4. Lyases > 4.4  Carbon-sulfur lyases > 4.4.1  Carbon-sulfur lyases (only sub-subclass identified to date) > 4.4.1.31  phycoerythrocyanin alpha-cysteine-84 phycoviolobilin lyase/isomerase
* Photosynthesis proteins > Antenna proteins > Phycobilisome - Cyanobacteria, Red alga [OT] > Phycoerythrocyanin (PEC)

Cross-references
* COG: COG1413

References
* Jung LJ et al. Candidate genes for the phycoerythrocyanin alpha subunit lyase. Biochemical analysis of pecE and pecF interposon mutants. J Biol Chem 270:12877-84 (1995) PMID:7759546
* Zhao KH et al. Characterization of phycoviolobilin phycoerythrocyanin-alpha 84-cystein-lyase-(isomerizing) from Mastigocladus laminosus. Eur J Biochem 269:4542-50 (2002) doi:10.1046/j.1432-1033.2002.03148.x
